Left side:
- N(6)-(2-hydroxyisobutanoyl)-L-lysyl-[protein]: GENERIC:15921; reactive part N(6)-(2-hydroxyisobutanoyl)-L-lysine residue (CHEBI:144968)
- H2O [water]: CHEBI:15377; formula H2O, charge 0; SMILES O
Right side:
- 2-hydroxy-2-methylpropanoate [2-hydroxyisobutyrate]: CHEBI:19641; formula C4H7O3, charge -1; SMILES CC(C)(O)C(=O)[O-]
- L-lysyl-[protein]: GENERIC:9752; reactive part L-lysine residue (CHEBI:29969)
Reaction SMILES (left to right): *N[C@@H](CCCCNC(=O)C(C)(C)O)C(*)=O.[H]O[H]>>CC(C)(O)C(=O)[O-].*N[C@@H](CCCC[NH3+])C(*)=O
Status: approved, chemically balanced.

Enzymes curated in Swiss-Prot (11 proteins, 8 organisms):
- Homo sapiens (Human): HDAC3, Histone deacetylase 3 (O15379; physiological direction left-to-right; experimental; PMID:29192674, PMID:35044827); HDAC2, Histone deacetylase 2 (Q92769; physiological direction left-to-right; experimental; PMID:29192674)
- Danio rerio (Zebrafish) (Brachydanio rerio): hdac3, Histone deacetylase 3 (Q803C3; physiological direction left-to-right; by similarity)
- Gallus gallus (Chicken): HDAC2, Histone deacetylase 2 (P56519; physiological direction left-to-right; by similarity); HDAC3, Histone deacetylase 3 (P56520; physiological direction left-to-right; by similarity)
- Mus musculus (Mouse): Hdac3, Histone deacetylase 3 (O88895; physiological direction left-to-right; by similarity); Hdac2, Histone deacetylase 2 (P70288; physiological direction left-to-right; by similarity)
- Pongo abelii (Sumatran orangutan) (Pongo pygmaeus abelii): HDAC3, Histone deacetylase 3 (Q5RB76; physiological direction left-to-right; by similarity)
- Rattus norvegicus (Rat): Hdac3, Histone deacetylase 3 (Q6P6W3; physiological direction left-to-right; by similarity)
- Xenopus laevis (African clawed frog): hdac3, Histone deacetylase 3 (Q6IRL9; physiological direction left-to-right; by similarity)
- Xenopus tropicalis (Western clawed frog) (Silurana tropicalis): hdac3, Histone deacetylase 3 (Q28DV3; physiological direction left-to-right; by similarity)

Literature: PMID:29192674

These participants make up RHEA:69176: N(6)-(2-hydroxyisobutanoyl)-L-lysyl-[protein] + H2O = 2-hydroxy-2-methylpropanoate + L-lysyl-[protein]
Gene Ontology function: GO:0160010 protein de-2-hydroxyisobutyrylase activity
Specific form of: N(6)-acyl-L-lysyl-[protein] + H2O = a carboxylate + L-lysyl-[protein] (RHEA:85139)
